Organism: Homo sapiens
Source: DIANA-TarBase

Experimentally supported targets (82):
NDUFA10 ZMYND11 DNAJB14 CHMP2B MAP3K2 CYREN NUP155 PLK3 FNIP1 DUSP6 ATP5PF DYNLT1 MAP7D1 FOS SLITRK4 ZNF43 SIAH1 REV3L RPL13A H2BC11 ZNF281 C9orf152 MAP3K20 CRK SMAD7
GNA13 MGA TMED7 FAM89B AGO3 RACK1 SORBS2 VPS72 PHIP CBL MKLN1 ZNF609 ERGIC2 ASF1A MTPN ANKRD36 BROX TRIM37 ATIC ERAP2 NR1I2 TM9SF2 SCARB2 H3-3B FGF2
RAB11FIP2 ESRP1 TARS1 ETS1 FSD1L DAZAP2 QRICH1 DDX17 TMEM263 ZNF189 C6orf163 ROCK2 OGFRL1 OAZ1 PCM1 CCDC50 RPL26 USP34 SLC2A3 PCGF3 GOLGA4 UBE2D3 AKAP11 SNX16 DDX20
CARM1 G2E3 STAG2 DSTN POU2F2 VPS45 ANKRD28

microRNA: hsa-miR-223-5p
